Pathway figure: Transcriptional regulation of IL-12p40 (IL12b) in antigen-presenting cells
Paper: Regulation of IL-10 and IL-12 production and function in macrophages and dendritic cells. Xiaojing Ma, et al. F1000Res. 2015;4:F1000 Faculty Rev-1465. PMC4754024, Figure 1
Candidate Homo sapiens genes, from OCR of the figure and alias matching: AKT1, MYD88, IRF8, IRF3, IRF5, ETS2, TLR9, TLR2, TLR4

Caption: The data are drawn primarily from macrophage studies. In dendritic cells, c-Rel is not required for IL12B transcription. F1 denotes a large molecular complex containing multiple transcription factors binding to the human IL12b promoter . Green-arrowed lines indicate a stimulatory role for IL12b transcription, whereas red-arrowed lines denote the reverse. Continuous short arrows denote multiple steps involved that are not specified in details. Dashed lines indicate undetermined signaling pathway. The promoter coordinates are with respect to the transcription start site, designated +1, of the human IL12b gene. GAP-12 is a putative transcriptional repressor of unidentified nature that is induced by IL-4 or PGE2 treatment of human monocytes . The asterisks denotes controversial transcriptional factors that are defined as repressors by mouse knockout studies but as activators in some in vitro studies (see text for details). Akt, Ak strain transforming; AP-1; activating protein 1; cAMP, cyclic adenosine monophosphate; C/EBP, CCAAT enhancer-binding protein; CpG, cytosine-phosphate-guanine; ds, double-stranded; Ets2, E26 2; GAP-12, GATA sequence in the IL-12 promoter; IRF, interferon regulatory factor; JNK, c-Jun N-terminal kinase; MyD88, myeloid differentiation primary response gene 88; mTOR, mammalian target of rapamycin; PGE2, prostaglandin E2; PK, protein kinase; Pol, polymerase; PU.1, purine.1; RLR, retinoic acid-inducible gene-I-like receptor; STAT, signal transduction and transcription; TLR, Toll-like receptor.
